Organism: Bacillus amyloliquefaciens FZB42
Source: RegPrecise 3
Regulator type: RNA regulatory element
Size: 3 genes in 1 operons
Method: comparative genomics reconstruction; positions are relative to the first gene's start codon

Regulated operons:
- infC-rpmI-rplT. Element: AAATCACAAGCAGAG... at -208 (score 81). Genes: infC (RBAM_025930): Translation initiation factor 3; rpmI (RBAM_025920): LSU ribosomal protein L35p; rplT (RBAM_025910): LSU ribosomal protein L20p.

Regulon: L20_leader regulon
Biological process: Ribosome biogenesis
Regulator family: RF00558
Regulog: L20_leader - Bacillales
